Pathway: beta-ketoadipate pathway
Organism: Acinetobacter lwoffii

Class: Aromatic compound metabolism

Sub-pathway: 5-oxo-4,5-dihydro-2-furylacetate from catechol
Step 1 of 3: Catechol 1,2-dioxygenase 1, gene catA1, UniProt O33948, EC 1.13.11.1
  catechol + O2 => cis,cis-muconate + 2 H(+) [RHEA:23852]
  Cofactors: Fe(3+)
Step 1 of 3: Catechol 1,2-dioxygenase 2, gene catA2, UniProt O33950, EC 1.13.11.1
  catechol + O2 => cis,cis-muconate + 2 H(+) [RHEA:23852]
  Cofactors: Fe(3+)
Step 2 of 3: Muconate cycloisomerase 1-1, gene catB1, UniProt O33946, EC 5.5.1.1
  (S)-muconolactone = cis,cis-muconate + H(+) [RHEA:30031]
  Cofactors: Mn(2+)
Step 2 of 3: Muconate cycloisomerase 1-2, gene catB2, UniProt O33949, EC 5.5.1.1
  (S)-muconolactone = cis,cis-muconate + H(+) [RHEA:30031]
  Cofactors: Mn(2+)
  Function: Catalyzes a syn cycloisomerization.
Step 3 of 3: Muconolactone Delta-isomerase 1, gene catC1, UniProt O33947, EC 5.3.3.4
  (S)-muconolactone = (4,5-dihydro-5-oxofuran-2-yl)-acetate [RHEA:12348]
Step 3 of 3: Muconolactone Delta-isomerase 2, gene catC2, UniProt O33951, EC 5.3.3.4
  (S)-muconolactone = (4,5-dihydro-5-oxofuran-2-yl)-acetate [RHEA:12348]
